RHEA:48840: (5Z,8Z,11Z,14Z,17Z)-eicosapentaenoate + AH2 + O2 = (15R)-hydroxy-(5Z,8Z,11Z,13E,17Z)-eicosapentaenoate + A + H2O

Left side:
- (5Z,8Z,11Z,14Z,17Z)-eicosapentaenoate [all-cis-5,8,11,14,17-icosapentaenoate]: CHEBI:58562; formula C20H29O2, charge -1; SMILES CC/C=C\C/C=C\C/C=C\C/C=C\C/C=C\CCCC(=O)[O-]
- AH2 [hydrogen donor]: CHEBI:17499; formula H2R, charge 0; SMILES [H]*[H]
- O2 [dioxygen]: CHEBI:15379; formula O2, charge 0; SMILES O=O
Right side:
- (15R)-hydroxy-(5Z,8Z,11Z,13E,17Z)-eicosapentaenoate [15(R)-HEPE(1−)]: CHEBI:90819; formula C20H29O3, charge -1; SMILES CC/C=C\C[C@@H](O)/C=C/C=C\C/C=C\C/C=C\CCCC(=O)[O-]
- A [hydrogen acceptor]: CHEBI:13193; formula R, charge 0; SMILES *
- H2O [water]: CHEBI:15377; formula H2O, charge 0; SMILES O
Reaction SMILES (left to right): CC/C=C\C/C=C\C/C=C\C/C=C\C/C=C\CCCC(=O)[O-].[H]*[H].O=O>>CC/C=C\C[C@@H](O)/C=C/C=C\C/C=C\C/C=C\CCCC(=O)[O-].*.[H]O[H]
Status: approved, chemically balanced.

Enzymes curated in Swiss-Prot (9 proteins, 9 organisms):
- Homo sapiens (Human): PTGS2, Prostaglandin G/H synthase 2 (P35354; physiological direction left-to-right; experimental; PMID:11034610, PMID:11192938, PMID:21206090)
- Bos taurus (Bovine): PTGS2, Prostaglandin G/H synthase 2 (O62698; physiological direction left-to-right; by similarity)
- Cavia porcellus (Guinea pig): PTGS2, Prostaglandin G/H synthase 2 (P70682; physiological direction left-to-right; by similarity)
- Equus caballus (Horse): PTGS2, Prostaglandin G/H synthase 2 (O19183; physiological direction left-to-right; by similarity)
- Mus musculus (Mouse): Ptgs2, Prostaglandin G/H synthase 2 (Q05769; physiological direction left-to-right; by similarity)
- Neogale vison (American mink) (Mustela vison): PTGS2, Prostaglandin G/H synthase 2 (O62725; physiological direction left-to-right; by similarity)
- Oryctolagus cuniculus (Rabbit): PTGS2, Prostaglandin G/H synthase 2 (O02768; physiological direction left-to-right; by similarity)
- Ovis aries (Sheep): PTGS2, Prostaglandin G/H synthase 2 (P79208; physiological direction left-to-right; by similarity)
- Rattus norvegicus (Rat): Ptgs2, Prostaglandin G/H synthase 2 (P35355; physiological direction left-to-right; by similarity)

Literature: PMID:21206090, PMID:11192938, PMID:11034610
